# Iron-binding protein iscA (iscA, PA3812); also called Iron-sulfur cluster assembly protein

Organism: Pseudomonas aeruginosa PAO1
General function: Involved in structural molecule activity
Specific function: Is able to transfer iron-sulfur clusters to apo- ferredoxin. Multiple cycles of [2Fe2S] cluster formation and transfer are observed, suggesting that iscA acts catalytically. Recruits intracellular free iron so as to provide iron for the assembly of transient iron-sulfur cluster in iscU in the presence of iscS, L-cysteine and the thioredoxin reductase system trxA/trxB

## Reactions
4 Hydrogen ion + IscU with bound [2Fe-2S] cluster => [2Fe-2S] iron-sulfur cluster + IscU scaffold protein
4 Hydrogen ion + IscU with bound [4Fe-4S] cluster => [4Fe-4S] iron-sulfur cluster + IscU scaffold protein

## Metabolites
Hydrogen ion

## Gene Ontology
Function: binding; cation binding; ion binding; iron ion binding; iron-sulfur cluster binding; metal cluster binding; metal ion binding; protein binding; structural molecule activity; transition metal ion binding
Process: biosynthetic process; cellular biosynthetic process; cofactor biosynthetic process; iron-sulfur cluster assembly; metabolic process; metallo-sulfur cluster assembly